Equation: N-methylhydantoin + ATP + 2 H2O = N-carbamoylsarcosine + ADP + phosphate + 2 H(+)
Left side:
- N-methylhydantoin: CHEBI:16354; formula C4H6N2O2, charge 0; SMILES CN1CC(=O)NC1=O
- ATP [ATP(4−)]: CHEBI:30616; formula C10H12N5O13P3, charge -4; SMILES Nc1ncnc2c1ncn2[C@@H]1O[C@H](COP(=O)([O-])OP(=O)([O-])OP(=O)([O-])[O-])[C@@H](O)[C@H]1O
- 2 x H2O [water]: CHEBI:15377; formula H2O, charge 0; SMILES O
Right side:
- N-carbamoylsarcosine [N-carbamoylsarcosinate]: CHEBI:57490; formula C4H7N2O3, charge -1; SMILES CN(CC(=O)[O-])C(N)=O
- ADP [ADP(3−)]: CHEBI:456216; formula C10H12N5O10P2, charge -3; SMILES Nc1ncnc2c1ncn2[C@@H]1O[C@H](COP(=O)([O-])OP(=O)([O-])[O-])[C@@H](O)[C@H]1O
- phosphate [hydrogenphosphate]: CHEBI:43474; formula HO4P, charge -2; SMILES O=P([O-])([O-])O
- 2 x H(+) [hydron]: CHEBI:15378; formula H, charge 1; SMILES [H+]
Reaction SMILES (left to right): CN1CC(=O)NC1=O.NC1=NC=NC2=C1N=CN2[C@@H]1O[C@H](COP(=O)([O-])OP(=O)([O-])OP(=O)([O-])[O-])[C@@H](O)[C@H]1O.[H]O[H].[H]O[H]>>CN(CC(=O)[O-])C(N)=O.NC1=NC=NC2=C1N=CN2[C@@H]1O[C@H](COP(=O)([O-])OP(=O)([O-])[O-])[C@@H](O)[C@H]1O.O=P([O-])([O-])O.[H+].[H+]
Status: approved, chemically balanced.

Literature: PMID:3827889

Enzyme classification: EC 3.5.2.14, N-methylhydantoinase (ATP-hydrolyzing)
Gene Ontology function: GO:0047423 N-methylhydantoinase (ATP-hydrolyzing) activity
Cross-references: MetaCyc 3.5.2.14-RXN; KEGG R03187
Rhea entry RHEA:11720.
